Bronchial smooth muscle cell in asthma: where does it fit?
Bronchial smooth muscle cell in asthma: where does it fit?. Dorian Hassoun, et al. BMJ Open Respir Res. 2022;9(1):e001351. PMC9478857, F2

Intracellular regulation of airway smooth muscle cells contraction. Smooth muscle cells contraction and relaxation cycle depends on phosphorylation and dephosphorylation of MLC, respectively. Increase of intracellular Ca2+ concentration in response to bronchoconstrictor stimuli leads to the CaM-dependent activation of MLCK, which phosphorylates MLC: it is the Ca2+pathway. In parallel, activation of RhoA–Rock pathways and CPI-17 deactivates MLCP, which prevents MLC from dephosphorylation: it is the Ca2+ sensitisation. β-NAD, beta-nicotinamide adenine dinucleotide; cADP-r, cyclic adenosine diphosphate ribose; CaM; calmodulin; CD, cluster of differentiation; DAG, diacylglycerol; GPCR, G protein-coupled receptors; IP3, inositol triphosphate; MLC, myosin light chain; MLCK, myosin light chain kinase; MLCP, mysoin light chain phosphatase; PKC, protein kinase C; PLC, phospholipase C; PIP2, phosphatidylinositol-4,5-bisphosphate; Rac1, Rac family small GTPase 1; ROCK, Rho kinase; RhoA, Rho family small GTPase A; SR, sarcoplasmic reticulum.

Candidate Homo sapiens genes, from OCR of the figure and alias matching: CD38, CAT, RAC1, RHOA
Candidate Mus musculus genes, from OCR of the figure and alias matching: Cd38, Cat, Rac1, Rhoa
